Relations between molecules in a Homo sapiens pathway from PathBank.
The pairs below are inferred automatically from reactions and complexes. Any citations are for those, not for the pair itself.

- ATP is used to produce adenosine 5'-monophosphate, diphosphate(4-).

Genes (0): 
Small molecules (3): ATP; adenosine 5'-monophosphate; diphosphate(4-)

Pathway: Gentamicin Action Pathway